1-Methyl-3-isobutylxanthine
Rattus norvegicus, Comparative Toxicogenomics Database, MeSH D015056

1-Methyl-3-isobutylxanthine results in increased secretion of protein:
- Gast (PMID 19208342)
- Gcg (PMID 15919803)

Interactions in context:
- [1-Methyl-3-isobutylxanthine co-treated with Dexamethasone co-treated with INS protein] inhibits the reaction [TGFB1 protein results in increased expression of ACTA2 mRNA] (PMID 26739621)
- [1-Methyl-3-isobutylxanthine co-treated with Dexamethasone co-treated with INS protein] inhibits the reaction [TGFB1 protein results in increased expression of ACTA2 protein] (PMID 26739621, 29535048)
- PTPN1 protein inhibits the reaction [[1-Methyl-3-isobutylxanthine co-treated with Dexamethasone co-treated with INS protein] inhibits the reaction [TGFB1 protein results in increased expression of ACTA2 mRNA]] (PMID 26739621)
- PTPN1 protein inhibits the reaction [[1-Methyl-3-isobutylxanthine co-treated with Dexamethasone co-treated with INS protein] inhibits the reaction [TGFB1 protein results in increased expression of ACTA2 protein]] (PMID 26739621)
- SENP2 protein promotes the reaction [[1-Methyl-3-isobutylxanthine co-treated with Dexamethasone co-treated with INS protein] inhibits the reaction [TGFB1 protein results in increased expression of ACTA2 protein]] (PMID 29535048)
- Mibefradil inhibits the reaction [[Colforsin co-treated with 1-Methyl-3-isobutylxanthine] results in increased activity of CACNA1G protein] (PMID 17110049)
- Nickel inhibits the reaction [[Colforsin co-treated with 1-Methyl-3-isobutylxanthine] results in increased activity of CACNA1G protein] (PMID 17110049)
- Mibefradil inhibits the reaction [[Colforsin co-treated with 1-Methyl-3-isobutylxanthine] results in increased activity of CACNA1H protein] (PMID 17110049)
- Nickel inhibits the reaction [[Colforsin co-treated with 1-Methyl-3-isobutylxanthine] results in increased activity of CACNA1H protein] (PMID 17110049)
- Mibefradil inhibits the reaction [[Colforsin co-treated with 1-Methyl-3-isobutylxanthine] results in increased activity of CACNA1I protein] (PMID 17110049)
- Nickel inhibits the reaction [[Colforsin co-treated with 1-Methyl-3-isobutylxanthine] results in increased activity of CACNA1I protein] (PMID 17110049)
- [1-Methyl-3-isobutylxanthine co-treated with Dexamethasone co-treated with INS protein] inhibits the reaction [TGFB1 protein results in increased expression of CCND1 protein] (PMID 29535048)
- 1-Methyl-3-isobutylxanthine promotes the reaction [FSHB protein results in increased expression of CEBPB protein] (PMID 25253736)
- 1-Methyl-3-isobutylxanthine promotes the reaction [CFTR protein affects the transport of Water] (PMID 12606488)
- [1-Methyl-3-isobutylxanthine co-treated with Dexamethasone co-treated with INS protein] inhibits the reaction [TGFB1 protein results in increased expression of COL1A1 mRNA] (PMID 26739621)
- [1-Methyl-3-isobutylxanthine co-treated with Dexamethasone co-treated with INS protein] inhibits the reaction [TGFB1 protein results in increased expression of COL1A1 protein] (PMID 26739621, 29535048)
- PTPN1 protein inhibits the reaction [[1-Methyl-3-isobutylxanthine co-treated with Dexamethasone co-treated with INS protein] inhibits the reaction [TGFB1 protein results in increased expression of COL1A1 mRNA]] (PMID 26739621)
- PTPN1 protein inhibits the reaction [[1-Methyl-3-isobutylxanthine co-treated with Dexamethasone co-treated with INS protein] inhibits the reaction [TGFB1 protein results in increased expression of COL1A1 protein]] (PMID 26739621)
- SENP2 protein promotes the reaction [[1-Methyl-3-isobutylxanthine co-treated with Dexamethasone co-treated with INS protein] inhibits the reaction [TGFB1 protein results in increased expression of COL1A1 protein]] (PMID 29535048)
- 1-Methyl-3-isobutylxanthine promotes the reaction [FSHB protein promotes the reaction [Testosterone results in increased phosphorylation of CREB1 protein]] (PMID 21177760)
- N-(2-(4-bromocinnamylamino)ethyl)-5-isoquinolinesulfonamide inhibits the reaction [1-Methyl-3-isobutylxanthine promotes the reaction [FSHB protein promotes the reaction [Testosterone results in increased phosphorylation of CREB1 protein]]] (PMID 21177760)
- [1-Methyl-3-isobutylxanthine co-treated with Dexamethasone co-treated with INS protein] inhibits the reaction [TGFB1 protein results in increased expression of CTNNB1 protein] (PMID 29535048)
- 1-Methyl-3-isobutylxanthine promotes the reaction [FSHB protein inhibits the reaction [EGF results in increased phosphorylation of MAPK1 protein]] (PMID 21177760)
- 1-Methyl-3-isobutylxanthine promotes the reaction [FSHB protein inhibits the reaction [EGF results in increased phosphorylation of MAPK3 protein]] (PMID 21177760)
- [INS co-treated with 1-Methyl-3-isobutylxanthine co-treated with Dexamethasone] results in increased expression of FABP4 mRNA (PMID 21350315)
- 1-Methyl-3-isobutylxanthine promotes the reaction [FSHB protein inhibits the reaction [Testosterone results in increased phosphorylation of MAPK1 protein]] (PMID 21177760)
- 1-Methyl-3-isobutylxanthine promotes the reaction [FSHB protein inhibits the reaction [Testosterone results in increased phosphorylation of MAPK3 protein]] (PMID 21177760)
- 1-Methyl-3-isobutylxanthine promotes the reaction [FSHB protein results in increased expression of STAR mRNA] (PMID 25253736)
- [FSHB protein co-treated with 1-Methyl-3-isobutylxanthine] inhibits the reaction [Testosterone promotes the reaction [RAF1 results in increased phosphorylation of MAP2K1 protein]] (PMID 21177760)
- [FSHB protein co-treated with 1-Methyl-3-isobutylxanthine] inhibits the reaction [Testosterone results in increased phosphorylation of and results in increased activity of RAF1 protein] (PMID 21177760)
- FSHB protein promotes the reaction [1-Methyl-3-isobutylxanthine inhibits the reaction [Testosterone results in increased phosphorylation of MAPK1 protein]] (PMID 21177760)
- FSHB protein promotes the reaction [1-Methyl-3-isobutylxanthine inhibits the reaction [Testosterone results in increased phosphorylation of MAPK3 protein]] (PMID 21177760)
- N-(2-(4-bromocinnamylamino)ethyl)-5-isoquinolinesulfonamide inhibits the reaction [1-Methyl-3-isobutylxanthine promotes the reaction [FSHB protein inhibits the reaction [Testosterone results in increased phosphorylation of MAPK1 protein]]] (PMID 21177760)
- N-(2-(4-bromocinnamylamino)ethyl)-5-isoquinolinesulfonamide inhibits the reaction [1-Methyl-3-isobutylxanthine promotes the reaction [FSHB protein inhibits the reaction [Testosterone results in increased phosphorylation of MAPK3 protein]]] (PMID 21177760)
- N-(2-(4-bromocinnamylamino)ethyl)-5-isoquinolinesulfonamide inhibits the reaction [FSHB protein promotes the reaction [1-Methyl-3-isobutylxanthine inhibits the reaction [Testosterone results in increased phosphorylation of MAPK1 protein]]] (PMID 21177760)
- N-(2-(4-bromocinnamylamino)ethyl)-5-isoquinolinesulfonamide inhibits the reaction [FSHB protein promotes the reaction [1-Methyl-3-isobutylxanthine inhibits the reaction [Testosterone results in increased phosphorylation of MAPK3 protein]]] (PMID 21177760)
- 1-Methyl-3-isobutylxanthine promotes the reaction [Pyruvic Acid results in increased secretion of GCG protein] (PMID 15919803)
- [1-Methyl-3-isobutylxanthine co-treated with Dexamethasone co-treated with INS protein] inhibits the reaction [TGFB1 protein results in decreased expression of SENP2 protein] (PMID 29535048)
- [1-Methyl-3-isobutylxanthine co-treated with Dexamethasone co-treated with INS protein] inhibits the reaction [TGFB1 protein results in increased expression of MYC protein] (PMID 29535048)
- [1-Methyl-3-isobutylxanthine co-treated with Dexamethasone co-treated with INS protein] inhibits the reaction [TGFB1 protein results in increased expression of PTPN1 mRNA] (PMID 26739621)
- [1-Methyl-3-isobutylxanthine co-treated with Dexamethasone co-treated with INS protein] inhibits the reaction [TGFB1 protein results in increased expression of PTPN1 protein] (PMID 26739621)
- [INS co-treated with 1-Methyl-3-isobutylxanthine co-treated with Dexamethasone] affects the expression of POU5F1 mRNA (PMID 21350315)
- [INS co-treated with 1-Methyl-3-isobutylxanthine co-treated with Dexamethasone] results in decreased expression of SOX2 mRNA (PMID 21350315)
- [INS co-treated with 1-Methyl-3-isobutylxanthine co-treated with Dexamethasone] results in increased expression of PPARG mRNA (PMID 21350315)
- 1-Methyl-3-isobutylxanthine promotes the reaction [Colforsin results in increased secretion of INS1 protein] (PMID 12153439)
- 1-Methyl-3-isobutylxanthine inhibits the reaction [Testosterone results in increased phosphorylation of MAPK1 protein] (PMID 21177760)
- 1-Methyl-3-isobutylxanthine promotes the reaction [Colforsin inhibits the reaction [Testosterone results in increased phosphorylation of MAPK1 protein]] (PMID 21177760)
- Colforsin promotes the reaction [1-Methyl-3-isobutylxanthine inhibits the reaction [Testosterone results in increased phosphorylation of MAPK1 protein]] (PMID 21177760)
- N-(2-(4-bromocinnamylamino)ethyl)-5-isoquinolinesulfonamide inhibits the reaction [Colforsin promotes the reaction [1-Methyl-3-isobutylxanthine inhibits the reaction [Testosterone results in increased phosphorylation of MAPK1 protein]]] (PMID 21177760)
- 1-Methyl-3-isobutylxanthine inhibits the reaction [Testosterone results in increased phosphorylation of MAPK3 protein] (PMID 21177760)
- 1-Methyl-3-isobutylxanthine promotes the reaction [Colforsin inhibits the reaction [Testosterone results in increased phosphorylation of MAPK3 protein]] (PMID 21177760)
- Colforsin promotes the reaction [1-Methyl-3-isobutylxanthine inhibits the reaction [Testosterone results in increased phosphorylation of MAPK3 protein]] (PMID 21177760)
- N-(2-(4-bromocinnamylamino)ethyl)-5-isoquinolinesulfonamide inhibits the reaction [Colforsin promotes the reaction [1-Methyl-3-isobutylxanthine inhibits the reaction [Testosterone results in increased phosphorylation of MAPK3 protein]]] (PMID 21177760)
- [1-Methyl-3-isobutylxanthine co-treated with 8-((4-chlorophenyl)thio)cyclic-3',5'-AMP] results in increased activity of [SCNN1A protein binds to SCNN1B protein binds to SCNN1G protein] (PMID 15161604)
- 1-Methyl-3-isobutylxanthine inhibits the reaction [Glucose results in increased secretion of SPP1 protein] (PMID 20453393)
- 1-Methyl-3-isobutylxanthine promotes the reaction [Capsaicin results in increased activity of TRPV1] (PMID 12886029)

Effects on cell and tissue processes:
- 1-Methyl-3-isobutylxanthine results in increased adipose tissue development, in Bone Marrow Cells, Cells, Cultured (PMID 19594306)
- Metformin inhibits the reaction [1-Methyl-3-isobutylxanthine results in increased adipose tissue development], in Bone Marrow Cells, Cells, Cultured (PMID 19594306)
- 1-Methyl-3-isobutylxanthine results in increased cAMP biosynthetic process, in Colon, Intestinal Mucosa (PMID 18187619)
- 1-Methyl-3-isobutylxanthine promotes the reaction [Colforsin results in increased cAMP transport], in Insulin-Secreting Cells, Cell Line, Tumor (PMID 12153439)
- 1-Methyl-3-isobutylxanthine promotes the reaction [[Colforsin results in increased cAMP transport] which results in increased secretion of Cyclic AMP], in Insulin-Secreting Cells, Cell Line, Tumor (PMID 12153439)
- 1-Methyl-3-isobutylxanthine results in increased cAMP transport, in Trachea, Extracellular Fluid (PMID 37442289)
- [1-Methyl-3-isobutylxanthine results in increased cAMP transport] which results in increased export of Cyclic AMP, in Trachea, Extracellular Fluid (PMID 37442289)
- verlukast inhibits the reaction [[1-Methyl-3-isobutylxanthine results in increased cAMP transport] which results in increased export of Cyclic AMP], in Trachea, Extracellular Fluid (PMID 37442289)
- [INS protein co-treated with 1-Methyl-3-isobutylxanthine co-treated with Dexamethasone] results in increased cell differentiation, in Dental Pulp, Cells, Cultured (PMID 21350315)
- 1-Methyl-3-isobutylxanthine promotes the reaction [Isoproterenol results in increased gluconeogenesis], in Hepatocytes (PMID 7693125)
- 1-Methyl-3-isobutylxanthine results in increased glycogen catabolic process, in Hepatocytes (PMID 14577594)
- 1-Methyl-3-isobutylxanthine inhibits the reaction [Mitoxantrone results in increased histamine secretion mediated by immunoglobulin], in Peritoneal Cavity, Mast Cells (PMID 8689388)
- 1-Methyl-3-isobutylxanthine inhibits the reaction [Mitoxantrone results in increased histamine secretion mediated by immunoglobulin], in Pleural Cavity, Mast Cells (PMID 8689388)
- 1-Methyl-3-isobutylxanthine results in increased histamine secretion mediated by immunoglobulin, in Mast Cells (PMID 70945)
- [1-Methyl-3-isobutylxanthine co-treated with Dexamethasone co-treated with INS protein] inhibits the reaction [TGFB1 protein results in increased positive regulation of hepatic stellate cell activation], in Hepatic Stellate Cells, Cell Line (PMID 26739621, 29535048)
- PTPN1 protein inhibits the reaction [[1-Methyl-3-isobutylxanthine co-treated with Dexamethasone co-treated with INS protein] inhibits the reaction [TGFB1 protein results in increased positive regulation of hepatic stellate cell activation]], in Hepatic Stellate Cells, Cell Line (PMID 26739621)
- [1-Methyl-3-isobutylxanthine co-treated with Colforsin] inhibits the reaction [rutecarpine results in increased positive regulation of potassium ion export across plasma membrane], in Colon, Intestinal Mucosa (PMID 18187619)
- [1-Methyl-3-isobutylxanthine co-treated with Colforsin] results in increased positive regulation of potassium ion export across plasma membrane, in Colon, Intestinal Mucosa (PMID 18187619)
- rutecarpine inhibits the reaction [[1-Methyl-3-isobutylxanthine co-treated with Colforsin] results in increased positive regulation of potassium ion export across plasma membrane], in Colon, Intestinal Mucosa (PMID 18187619)
- 1-Methyl-3-isobutylxanthine promotes the reaction [FSHB protein results in increased positive regulation of progesterone secretion], in Granulosa Cells, Cells, Cultured (PMID 25253736)
- [1-Methyl-3-isobutylxanthine co-treated with Colforsin] inhibits the reaction [rutecarpine results in increased transepithelial chloride transport], in Colon, Intestinal Mucosa (PMID 18187619)
- [1-Methyl-3-isobutylxanthine co-treated with Colforsin] results in increased transepithelial chloride transport, in Colon, Intestinal Mucosa (PMID 18187619)
- Bumetanide inhibits the reaction [[1-Methyl-3-isobutylxanthine co-treated with Colforsin] results in increased transepithelial chloride transport], in Colon, Intestinal Mucosa (PMID 18187619)
- rutecarpine inhibits the reaction [[1-Methyl-3-isobutylxanthine co-treated with Colforsin] results in increased transepithelial chloride transport], in Colon, Intestinal Mucosa (PMID 18187619)
- 1-Methyl-3-isobutylxanthine inhibits the reaction [Carbachol results in increased vasoconstriction], in Trachea (PMID 37442289)
